MNXR194151: reaction in the MetaNetX namespace

Reaction: [thioredoxin]-dithiol (MNXM1090213) + cumene hydroperoxide (MNXM8468) = [thioredoxin]-disulfide (MNXM1090214) + 2-phenylpropan-2-ol (MNXM9617) + H2O (WATER)
Not balanced or not checked.
Compounds:
- [thioredoxin]-dithiol (MNXM1090213; rheaG:10698)
- cumene hydroperoxide (MNXM8468; chebi:78673), C9H12O2, charge 0, SMILES CC(C)(OO)C1=CC=CC=C1
- [thioredoxin]-disulfide (MNXM1090214; rheaG:10700)
- 2-phenylpropan-2-ol (MNXM9617; chebi:131607), C9H12O, charge 0, SMILES CC(C)(O)C1=CC=CC=C1
- H2O (WATER; mnx:WATER), H2O, charge 0, SMILES [H]O[H]

The same reaction in each source database:
- Rhea 63844: cumene hydroperoxide + [thioredoxin]-dithiol = 2-phenylpropan-2-ol + [thioredoxin]-disulfide + H2O
